MRPS25 (Homo sapiens): relations recorded in Comparative Toxicogenomics Database

MRPS25 is affected by Resveratrol [PMID 23557933]; bisphenol A [PMID 25047013, 25181051, 30816183, 32528016]; cobalt dichloride [PMID 19320972]; copper(II) sulfate [PMID 19549813]; crocidolite asbestos [PMID 29523930]; ivermectin [PMID 32959892]; methyl methanesulfonate [PMID 23649840]; ribonucleotide; thapsigargin [PMID 22378314]; tunicamycin [PMID 22378314]; urethane [PMID 28818685]; valproic acid [PMID 23179753, 28001369].